CPR8 (SGD:S000005311)
GO-CAM causal activity model. Organism: Saccharomyces cerevisiae S288C.

Annotated activities:
- CPR8 has no recorded biological process [GO_REF:0000015]
- CPR8 has peptidyl-prolyl cis-trans isomerase activity [PMID 9371805]
Other statements:
- CPR8 (located in fungal-type vacuole) [PMID 14562095]